Reaction: UDP + GD1b = GD2 + UDP-D-galactose
Not balanced or not checked.
Compounds:
- UDP (MNXM1102130; keggG:G10619)
- GD1b (MNXM727124; keggG:G00115)
- GD2 (MNXM736168; keggG:G00114)
- UDP-D-galactose (MNXM741191; keggG:G10609)

The same reaction in each source database:
- KEGG: UDP-D-galactose + GD2 <=> UDP + GD1b

Names: ganglioside galactosyltransferase
EC numbers: 2.4.1.62 (ganglioside galactosyltransferase)
Source identifiers: KEGG R05948
MetaNetX MNXR153062
